MNXR192632: N-acetyl-D-galactosamine transport via diffusion (extracellular to periplasm)

Reaction: N-acetyl-D-galactosamine (MNXM1105933) [side 1] = N-acetyl-D-galactosamine (MNXM1105933) [side 2]
Mass and charge balanced. Transport between compartments.
Compounds:
- N-acetyl-D-galactosamine (MNXM1105933; chebi:28037), C8H15NO6, charge 0, SMILES CC(=O)N[C@H]1C(O)O[C@H](CO)[C@H](O)[C@@H]1O

The same reaction in each source database:
- BiGG ACGALtex (N-acetyl-D-galactosamine transport via diffusion (extracellular to periplasm)): N-Acetyl-D-galactosamine [periplasm] = N-Acetyl-D-galactosamine [extracellular]
- BiGG ACGALtlg (N-acetyl-galactosamine intracellular transport): N-Acetyl-D-galactosamine [cytosol] = N-Acetyl-D-galactosamine [Golgi]
- BiGG ACGALtly (N-acetyl-galactosamine lysosomal efflux): N-Acetyl-D-galactosamine [cytosol] = N-Acetyl-D-galactosamine [lysosome]
- BiGG ACGALtr (N-Acetylgalactosamine Export): N-Acetyl-D-galactosamine [extracellular] = N-Acetyl-D-galactosamine [cytosol]
- BiGG EX_acgal_e (N-Acetyl-D-galactosamine exchange): N-Acetyl-D-galactosamine [model boundary] = N-Acetyl-D-galactosamine [extracellular]
- VMH ACGALtex: N-acetyl-D-galactosamine [extracellular] => N-acetyl-D-galactosamine [periplasm]
- VMH ACGALtlg: N-acetyl-D-galactosamine [Golgi] => N-acetyl-D-galactosamine [cytosol]
- VMH ACGALtly: N-acetyl-D-galactosamine [lysosome] => N-acetyl-D-galactosamine [cytosol]
- VMH ACGALtr: N-acetyl-D-galactosamine [cytosol] => N-acetyl-D-galactosamine [extracellular]
